EC 5.1.3.28: UDP-N-acetyl-L-fucosamine synthase

Reaction catalysed:
- UDP-2-acetamido-2,6-dideoxy-beta-L-talose = UDP-N-acetyl-beta-L-fucosamine
Comments:
- Isolated from the bacteria Pseudomonas aeruginosa and Staphylococcus aureus.
- Involved in bacterial polysaccharide biosynthesis.
Class: Isomerases (EC 5.-.-.-) > Racemases and epimerases (EC 5.1.-.-) > Acting on carbohydrates and derivatives (EC 5.1.3.-)
Rhea reactions: UDP-2-acetamido-2,6-dideoxy-beta-L-talose = UDP-N-acetyl-beta-L-fucosamine (RHEA:30839)
Pathways recorded on its proteins:
- Bacterial outer membrane biogenesis; LPS O-antigen biosynthesis (1)

Swiss-Prot proteins (1 in 1 organisms):
- Pseudomonas aeruginosa: wbjD (Q9XC59)
